enabled by MAVS Hsap PMID:31390091
GO-CAM causal activity model. Organism: Homo sapiens.
Gene products: IFIT2, IFNB1, IRF3, MAVS, RIGI, TBK1, TRADD, TRAF3, TRAF3IP3

Steps, upstream to downstream:
1. activity of MAVS [PMID 31390091]
   is causally upstream of or within protein tetramerization [PMID 31390091]

2. activity of MAVS [PMID 31390091]
   is causally upstream of or within antiviral innate immune response [PMID 31390091]

3. activity of MAVS [PMID 31390091]
   positively regulates (+) step 4 (protein homodimerization activity) [PMID 31390091]

4. protein homodimerization activity
   input: IRF3 [PMID 31390091]

5. activity of MAVS [PMID 31390091]
   is causally upstream of or within positive regulation of interferon-beta production [PMID 31390091]

6. activity of MAVS [PMID 31390091]
   is causally upstream of or within cellular response to interferon-beta [PMID 31390091]

7. protein binding, enabled by MAVS [PMID 31390091]
   input: TRAF3IP3 [PMID 31390091]

8. zf-TRAF domain binding, enabled by TRAF3IP3 [PMID 31390091]
   input: MAVS [PMID 31390091]

9. protein binding, enabled by TRAF3IP3 [PMID 31390091]
   input: TRAF3 [PMID 31390091]

10. activity of TRAF3IP3 [PMID 31390091]
   is causally upstream of or within cellular response to interferon-beta [PMID 31390091]

11. activity of TRAF3IP3 [PMID 31390091]
   is causally upstream of or within antiviral innate immune response [PMID 31390091]

12. activity of TRAF3IP3 [PMID 31390091]
   is causally upstream of or within positive regulation of interferon-beta production [PMID 31390091]

13. activity of RIGI [PMID 31390091]
   is causally upstream of or within positive regulation of interferon-beta production [PMID 31390091]

14. activity of TBK1 [PMID 31390091]
   is causally upstream of or within positive regulation of interferon-beta production [PMID 31390091]

15. activity of IRF3 [PMID 31390091]
   is causally upstream of or within positive regulation of interferon-beta production [PMID 31390091]

16. activity of IFIT2 [PMID 31390091]
   is causally upstream of or within antiviral innate immune response [PMID 31390091]

17. protein binding, enabled by TRAF3 [PMID 31390091]
   input: TRAF3IP3 [PMID 31390091]

18. activity of TRADD [PMID 31390091]
   is causally upstream of or within positive regulation of canonical NF-kappaB signal transduction [PMID 31390091]

19. activity of TRADD [PMID 31390091]
   is causally upstream of or within positive regulation of interferon-beta production [PMID 31390091]

20. identical protein binding, enabled by IRF3 [PMID 31390091]
Other statements:
- IFNB1 (located in extracellular region) [PMID 31390091]
- TRAF3IP3 (located in Golgi membrane) [PMID 31390091]
- TRAF3IP3 (located in endoplasmic reticulum membrane) [PMID 31390091]
- TRAF3IP3 (located in mitochondrial membrane) [PMID 31390091]